SMAD6
Type: protein
Organism: Homo sapiens
Identifier: O43541
Protein name: SMAD family member 6

Curated causal relations that act on it:
1. PRKX (cAMP-dependent protein kinase catalytic subunit PRKX) up-regulates the activity of SMAD6 by phosphorylation.
  Evidence (PMID 16491121; Homo sapiens): In vitro phosphorylation assays demonstrated that PrKX phosphorylates Smad6 at a serine residue.
2. SMAD1 (SMAD family member 1) up-regulates the quantity of SMAD6 by transcriptional regulation.
  Evidence (PMID 22219353; Mus musculus): Chromatin immunoprecipitation (ChIP) revealed a subset of the BIG (BMP4 induced genes) signature, including Satb2, Smad6, Hand1, Gadd45γ and Gata3, that was bound by Smad1/5 in the developing mandible, revealing direct Smad-mediated regulation
3. SMAD5 (SMAD family member 5) up-regulates the quantity of SMAD6 by transcriptional regulation.
  Evidence (PMID 22219353; Mus musculus): Chromatin immunoprecipitation (ChIP) revealed a subset of the BIG (BMP4 induced genes) signature, including Satb2, Smad6, Hand1, Gadd45γ and Gata3, that was bound by Smad1/5 in the developing mandible, revealing direct Smad-mediated regulation
4. SMURF (protein family: SMURF2, SMURF1) down-regulates the activity of SMAD6 by relocalization.
  Evidence (PMID 22298955; Homo sapiens): Smurf1, with its WW domain, specifically binds to the PY motif of Smad6 and transports Smad6 into the cytoplasm.
5. SMURF1 (E3 ubiquitin-protein ligase SMURF1) down-regulates the activity of SMAD6 by relocalization.
  Evidence (PMID 22298955; Homo sapiens): Smurf1, with its WW domain, specifically binds to the PY motif of Smad6 and transports Smad6 into the cytoplasm.
6. UBE2O ((E3-independent) E2 ubiquitin-conjugating enzyme) down-regulates SMAD6 by ubiquitination at Lys173 (LLLEQELkTVTYSLL).
  Evidence (PMID 23455153; Homo sapiens): We showed that ube2o functions as an e2-e3 hybrid to monoubiquitinate smad6 at lysine 174